MNXR147763: 2,3-dehydroacyl-CoA:1,2-diacylglycerol O-acyltransferase

Reaction: CoA + Triacylglycerol = 1,2-Diacyl-sn-glycerol + 2,3-Dehydroacyl-CoA
Not balanced or not checked.
Compounds:
- CoA (MNXM727276; chebi:57287), C21H32N7O16P3S, charge -4, SMILES CC(C)(COP(=O)([O-])OP(=O)([O-])OC[C@H]1O[C@@H](N2C=NC3=C2N=CN=C3N)[C@H](O)[C@@H]1OP(=O)([O-])[O-])[C@@H](O)C(=O)NCCC(=O)NCCS
- Triacylglycerol (MNXM732989; keggC:C00422), C6H5O6*3, charge 0, SMILES [*]C(=O)OCC(COC([*])=O)OC([*])=O
- 1,2-Diacyl-sn-glycerol (MNXM738570; keggC:C00641), C5H6O5*2, charge 0, SMILES [*]C(=O)OCC(CO)OC([*])=O
- 2,3-Dehydroacyl-CoA (MNXM741124; keggC:C00605), C24H37N7O17P3S*, charge 0, SMILES [*]/C=C/C(=O)SCCNC(=O)CCNC(=O)[C@H](O)C(C)(C)COP(=O)(O)OP(=O)(O)OC[C@H]1O[C@@H](N2C=NC3=C2N=CN=C3N)[C@H](O)[C@@H]1OP(=O)(O)O
EC numbers: 2.3.1.20 (diacylglycerol O-acyltransferase)

The same reaction in each source database:
- KEGG R02694 (2,3-dehydroacyl-CoA:1,2-diacylglycerol O-acyltransferase): 2,3-Dehydroacyl-CoA + 1,2-Diacyl-sn-glycerol <=> CoA + Triacylglycerol
